MNXR153755: Transport of 11-Deoxycorticosterone, Extracellular

Reaction: H(+) (MNXM1) [side 1] + ADP (MNXM40333) [side 1] + 21-hydroxyprogesterone (MNXM730534) [side 2] + phosphate (MNXM9) [side 1] = ATP (MNXM3) [side 1] + 21-hydroxyprogesterone (MNXM730534) [side 1] + H2O (WATER) [side 1]
Mass and charge balanced. Transport between compartments.
Compounds:
- H(+) (MNXM1; mnx:PROTON), H, charge 1, SMILES [H+]
- ADP (MNXM40333; chebi:456216), C10H12N5O10P2, charge -3, SMILES NC1=NC=NC2=C1N=CN2[C@@H]1O[C@H](COP(=O)([O-])OP(=O)([O-])[O-])[C@@H](O)[C@H]1O
- 21-hydroxyprogesterone (MNXM730534; chebi:16973), C21H30O3, charge 0, SMILES C[C@]12CC[C@H]3[C@@H](CCC4=CC(=O)CC[C@@]43C)[C@@H]1CC[C@@H]2C(=O)CO
- phosphate (MNXM9; chebi:43474), HO4P, charge -2, SMILES [H]OP(=O)([O-])[O-]
- ATP (MNXM3; chebi:30616), C10H12N5O13P3, charge -4, SMILES NC1=NC=NC2=C1N=CN2[C@@H]1O[C@H](COP(=O)([O-])OP(=O)([O-])OP(=O)([O-])[O-])[C@@H](O)[C@H]1O
- H2O (WATER; mnx:WATER), H2O, charge 0, SMILES [H]O[H]

The same reaction in each source database:
- BiGG 11DOCRTSTRNte (Transport of 11-Deoxycorticosterone, Extracellular): ADP C10H12N5O10P2 [cytosol] + H+ [cytosol] + Phosphate [cytosol] + 11-Deoxycorticosterone [extracellular] = ATP C10H12N5O13P3 [cytosol] + H2O H2O [cytosol] + 11-Deoxycorticosterone [cytosol]
- VMH 11DOCRTSTRNte: 11-deoxycorticosterone [cytosol] + Water [cytosol] + ATP [cytosol] => h [cytosol] + ADP [cytosol] + hydrogenphosphate [cytosol] + 11-deoxycorticosterone [extracellular]
